MNXR137675: 8-amino 3,8-dideoxy-D-manno-octulosonic acid transferase

Reaction: CMP + Kdo8N-lipid IV(A) = CMP-8-amino-3,8-dideoxy-D-manno-oct-2-ulosonic acid + lipid A disaccharide (E. coli)
Not balanced or not checked.
Compounds:
- CMP (MNXM1103302; chebi:60377), C9H12N3O8P, charge -2, SMILES NC1=NC(=O)N([C@@H]2O[C@H](COP(=O)([O-])[O-])[C@@H](O)[C@H]2O)C=C1
- Kdo8N-lipid IV(A) (MNXM11943; seedM:cpd17023)
- CMP-8-amino-3,8-dideoxy-D-manno-oct-2-ulosonic acid (MNXM11134; seedM:cpd17004)
- lipid A disaccharide (E. coli) (MNXM1370477; chebi:58466), C68H127N2O20P, charge -2, SMILES CCCCCCCCCCC[C@@H](O)CC(=O)N[C@H]1[C@H](OC[C@H]2O[C@H](OP(=O)([O-])[O-])[C@H](NC(=O)C[C@H](O)CCCCCCCCCCC)[C@@H](OC(=O)C[C@H](O)CCCCCCCCCCC)[C@@H]2O)O[C@H](CO)[C@@H](O)[C@@H]1OC(=O)C[C@H](O)CCCCCCCCCCC

The same reaction in each source database:
- ModelSEED rxn13725 (8-amino 3,8-dideoxy-D-manno-octulosonic acid transferase; MOAT3): Lipid A disaccharide + CMP-8-amino-3,8-dideoxy-D-manno-oct-2-ulosonic acid = CMP + H+ + Kdo8N-lipid IV(A)
